ALDH3A2 (Aldehyde dehydrogenase family 3 member A2, P51648), Homo sapiens
============================================================

Lipid metabolism enzyme curated in SwissLipids (SLP:000000198). Curated reactions: 10.

1. trans-hexadec-2-enal + NAD+ + H2O => NADH + 2 H+ + (E)-hexadec-2-enoate (RHEA:36136)
2. H2O + hexadecanal + NAD+ => 2 H+ + hexadecanoate + NADH (RHEA:33741)
3. omega-oxo-docosanoate + H2O + NAD+ => docosanedioate + 2 H+ + NADH (RHEA:39016)
4. H2O + NAD+ + 2,6,10,14-tetramethylpentadecanal => NADH + pristanate + 2 H+ (RHEA:44017)
5. octadecanal + NAD+ + H2O => NADH + octadecanoate + 2 H+ (RHEA:44021)
6. dodecanal + NAD(+) + H2O => dodecanoate + NADH + 2 H(+) (RHEA:44170)
7. decanal + H2O + NAD+ => NADH + 2 H+ + decanoate (RHEA:44105)
8. tetradecanal + NAD+ + H2O => tetradecanoate + NADH + 2 H+ (RHEA:44173)
9. H2O + NAD+ + octanal => 2 H+ + NADH + octanoate (RHEA:44101)
10. heptanal + NAD+ + H2O => heptanoate + NADH + 2 H+ (RHEA:44109)